A drug

Properties:
  Formula: C13H14N3O4S. Na
  Exact mass: 331.0603
  Mol weight: 331.32

Efficacy:
  Antidiabetic, Hypoglycemic, Sulfonylurea receptor agonist

Targets:
  ABCC8(SUR1)/KCNJ11(KIR6.2)

Pathways of the targets:
  ABC transporters (hsa02010)
  Insulin secretion (hsa04911)
  Type II diabetes mellitus (hsa04930)

Class:
  Antidiabetic agent
  DG01508  Sulfonylurea receptor agonist

The drug described above: Glymidine sodium (JAN/USAN/INN)
KEGG drug D01356

Classification:
  Anatomical Therapeutic Chemical (ATC) classification > A ALIMENTARY TRACT AND METABOLISM > A10 DRUGS USED IN DIABETES > A10B BLOOD GLUCOSE LOWERING DRUGS, EXCL. INSULINS > A10BC Sulfonamides (heterocyclic) > A10BC01 Glymidine
  Drug groups > Antidiabetic agent > DG01508  Sulfonylurea receptor agonist
  Target-based classification of drugs > Transporters > ABC transporters > ABCC subfamily > ABCC8(SUR1)/KCNJ11(KIR6.2)

Comment:
  Sulfonamide derivative
  ATC code: A10BC01

Cross-references:
  CAS: 3459-20-9
  PubChem: 7848419
  ChEBI: 31660
  LigandBox: D01356
  NIKKAJI: J526.529K J7.950B
